RHEA:25816: spermine oxidase

Enzyme classification: EC 1.5.3.16, spermine oxidase
Equation: norspermine + O2 + H2O = norspermidine + 3-aminopropanal + H2O2
Left side:
- norspermine [3,3,3-tetraminium(4+)]: CHEBI:58704; formula C9H28N4, charge 4; SMILES [NH3+]CCC[NH2+]CCC[NH2+]CCC[NH3+]
- O2 [dioxygen]: CHEBI:15379; formula O2, charge 0; SMILES O=O
- H2O [water]: CHEBI:15377; formula H2O, charge 0; SMILES O
Right side:
- norspermidine [bis(3-azaniumylpropyl)azanium]: CHEBI:57920; formula C6H20N3, charge 3; SMILES [NH3+]CCC[NH2+]CCC[NH3+]
- 3-aminopropanal [3-ammoniopropanal]: CHEBI:58374; formula C3H8NO, charge 1; SMILES [NH3+]CCC=O
- H2O2 [hydrogen peroxide]: CHEBI:16240; formula H2O2, charge 0; SMILES OO
Reaction SMILES (left to right): [NH3+]CCC[NH2+]CCC[NH2+]CCC[NH3+].O=O.[H]O[H]>>[NH3+]CCC[NH2+]CCC[NH3+].[H]C(=O)CC[NH3+].[H]OO[H]
Status: approved, chemically balanced.
Gene Ontology function: GO:0052901 spermine oxidase activity

Enzymes curated in Swiss-Prot (7 proteins, 2 organisms):
- Arabidopsis thaliana (Mouse-ear cress): PAO1, Polyamine oxidase 1 (Q9FNA2; experimental; PMID:16778015); PAO5, Probable polyamine oxidase 5 (Q9SU79; experimental; PMID:24550437)
- Oryza sativa subsp. japonica (Rice): PAO7, Polyamine oxidase 7 (Q0J290; experimental; PMID:24634478); PAO5, Polyamine oxidase 5 (Q0J954; experimental; PMID:21796433); PAO1, Polyamine oxidase 1 (Q5NAI7; experimental; PMID:24105034); PAO3, Polyamine oxidase 3 (Q7X809; experimental; PMID:21796433); PAO4, Polyamine oxidase 4 (Q7XR46; experimental; PMID:21796433)

Literature: PMID:16778015
